MNXR151156: 6-phospho-beta-glucosidase

Reaction: 6-phospho-beta-D-glucosyl-(1->4)-beta-D-glucose + H2O = D-glucose + D-glucose 6-phosphate + 2 H(+)
Mass and charge balanced.
EC numbers: 3.2.1.86 (6-phospho-beta-glucosidase)

The same reaction in each source database:
- BiGG BGLA1 (6-phospho-beta-glucosidase): D-Glucose 6-phosphate + D-Glucose = H2O H2O + 6-Phospho-beta-D-glucosyl-(1,4)-D-glucose
- KEGG R00839 (6-phospho-beta-D-glucosyl-(1->4)-D-glucose 6-phosphoglucohydrolase): 6-Phospho-beta-D-glucosyl-(1,4)-D-glucose + H2O <=> D-Glucose + D-Glucose 6-phosphate
- KEGG R06112: G10518 + H2O <=> D-Glucose + D-Glucose 6-phosphate
- MetaCyc 6-PHOSPHO-BETA-GLUCOSIDASE-RXN: D-cellobiose 6'-phosphate + H2O => D-glucopyranose 6-phosphate + D-glucopyranose
- Rhea 10772: 6-phospho-beta-D-glucosyl-(1->4)-D-glucose + H2O = D-glucose 6-phosphate + D-glucose
- SABIO-RK 13182: H2O + Cellobiose 6'-phosphate = D-Glucose 6-phosphate + D-Glucose
- ModelSEED rxn00608 (6-phospho-beta-D-glucosyl-(1->4)-D-glucose 6-phosphoglucohydrolase; 6-Phospho-beta-D-glucosyl-(1,4)-D-gluxose glucohydrolase; 6-phospho-beta-glucosidase; R00839): H2O + cellobiose 6-phoshate = D-Glucose + D-glucose-6-phosphate
- ModelSEED rxn47351: H2O + CPD-15978 = D-Glucose + D-glucose-6-phosphate
- VMH BGLA1: Water + 6-Phospho-beta-D-glucosyl-(1,4)-D-glucose => D-glucose + D-Glucose 6-phosphate
